Possible Homo sapiens genes, matched automatically to the figure's text: SBDS, MTOR, EIF6

Caption: (A) The scheme represents possible interconnections among the several aspects considered in this study (see Discussion). (B) The scheme focuses attention on the biochemical pathways involved in the energetic status of the cell. In particular, it is possible to hypothesize that the impairment of Complex IV may be a reason for the decreased energy production and increased oxidative stress. The loss of ATP synthesis may activate the AMPK pathway, inducing an increase in the glycolysis pathway to support the cell energy demands. Moreover, the mTOR pathway also seemed to be activated, probably to improve the energy production in the mitochondria. However, in the SDS cell, these reactions led to a vicious circle, which could increase the ATP/AMP ratio impairment.
Paper: Evaluation of energy metabolism and calcium homeostasis in cells affected by Shwachman-Diamond syndrome. Silvia Ravera, et al. Sci Rep. 2016;6:25441. PMC4857091, F6
Pathway figure: Evaluation of energy metabolism and calcium homeostasis in cells affected by Shwachman-Diamond syndrome
